Pathway figure: MiR-148b in the mTOR signalling pathway
Paper: Constructing and characterizing a bioactive small molecule and microRNA association network for Alzheimer's disease. Fanlin Meng, et al. J R Soc Interface. 2014 Mar 6;11(92):20131057. PMC3899875, F4
Candidate Homo sapiens genes, from OCR of the figure and alias matching: MTOR, IRS1, PTEN, PDK1, RICTOR, HIF1A, EIF4B, TSC1, TSC2, RHEB, EIF4E, BRAF

Caption: MiR-148b in the mTOR signalling pathway. The mTOR signalling pathway from KEGG. (Online version in colour.)
